Relations of Homo sapiens LMNA in PhosphoSitePlus, through Pathway Commons

LMNA has its phosphorylation controlled by AKT1 [PMID 7925482, 16674116, 17494752, 17924679, 18669648, 18707149 and 38 more]; AKT2 [PMID 7925482, 15302935, 16083285, 16565220, 16674116, 16964243 and 81 more]; CDK1 [PMID 2188730, 2188731, 2344612, 7925482, 15302935, 16083285 and 97 more]; CDK5 [PMID 7925482, 15302935, 16083285, 16565220, 16674116, 16964243 and 72 more]; CHEK1 [PMID 21712546, 21851590, 23911959, 24275569, 24719451, 25850435 and 1 more]; PRKCD [PMID 7925482, 16565220, 16964243, 17287340, 17446864, 17924679 and 71 more]; SRC [PMID 15630448, 18974108, 20526349, 21424530, 22745804, 23583981 and 6 more].